Organism: Homo sapiens
Source: CollecTRI2
Regulator class: DNA-binding transcription factor
Content: signed links from curated resources and from text mining of abstracts (ExTRI2); counts in brackets are statements of an increase or a decrease

Activated targets (7):
- NEAT1 (nuclear paraspeckle assembly transcript 1): ExTRI2; PMID 37056929
- FEN1 (flap structure-specific endonuclease 1): ExTRI2; PMID 22901475
- DCTN6 (dynactin subunit 6): ExTRI2; PMID 18697201
- F7 (coagulation factor VII): ExTRI2; PMID 24047542
- CD86 (CD86 molecule): ExTRI2; PMID 32217759
- MFSD11 (major facilitator superfamily domain containing 11): ExTRI2; PMID 35203676
- CCL20 (C-C motif chemokine ligand 20): ExTRI2 (3 up, 0 down); PMID 30767875

Repressed targets (18):
- AKT1 (AKT serine/threonine kinase 1): ExTRI2 (0 up, 3 down); PMID 23069661, 34944711
- ACTA1 (actin alpha 1, skeletal muscle): ExTRI2; PMID 30019838
- MMP2 (matrix metallopeptidase 2): ExTRI2; PMID 17901898
- TLR2 (toll like receptor 2): ExTRI2; PMID 36293206
- CSF2 (colony stimulating factor 2): ExTRI2; PMID 34868909
- CXCL8 (C-X-C motif chemokine ligand 8): ExTRI2 (4 up, 1 down); PMID 30767875, 36293206
- MAPK14 (mitogen-activated protein kinase 14): ExTRI2; PMID 26137081
- TNF (tumor necrosis factor): ExTRI2; PMID 35226986
- IL6 (interleukin 6): ExTRI2 (3 up, 1 down); PMID 30767875, 35226986
- CCNE1 (cyclin E1): ExTRI2; PMID 19447979
- MTOR (mechanistic target of rapamycin kinase): ExTRI2; PMID 34944711
- JUN (Jun proto-oncogene, AP-1 transcription factor subunit): ExTRI2; PMID 26137081
- BAX (BCL2 associated X, apoptosis regulator): ExTRI2; PMID 22901475
- PDPK1 (3-phosphoinositide dependent protein kinase 1): ExTRI2; PMID 23069661
- CCND1 (cyclin D1): ExTRI2; PMID 18697201
- ARG1 (arginase 1): ExTRI2; PMID 32217759
- MRC1 (mannose receptor C-type 1): ExTRI2; PMID 32217759
- MAPK9 (mitogen-activated protein kinase 9): ExTRI2; PMID 26137081, 27446399

Targets with no sign in the literature, given a negative sign by the database's default rules (3):
- LALBA (lactalbumin alpha): ExTRI2; PMID 9883898
- MMP1 (matrix metallopeptidase 1): ExTRI2; PMID 32669559
- FAS (Fas cell surface death receptor): ExTRI2; PMID 35613904

Regulator: LTF (lactotransferrin)
